L-asparagine biosynthesis in Glaesserella parasuis serovar 5 (strain SH0165) (Haemophilus parasuis)

Class: Amino-acid biosynthesis

Sub-pathway: L-asparagine from L-aspartate (ammonia route)
Step 1 of 1: Aspartate--ammonia ligase, gene asnA (HAPS_1959), UniProt B8F7Y7, EC 6.3.1.1
  L-aspartate + NH4(+) + ATP = L-asparagine + AMP + diphosphate + H(+) [RHEA:11372]
  Location: Cytoplasm
  Evidence for the pathway: by sequence model
